narcotine hemiacetal (cpd31387) in ModelSEED biochemistry

formula C22H26NO7, charge 1, mass 415.442; SMILES COc1ccc2c(c1OC)C(O)O[C@@H]2[C@H]1c2c(cc3c(c2OC)OCO3)CC[NH+]1C; InChIKey TZNFGVJRQISOHK-HVHHGIHYSA-O

Synonyms: (-)-alpha-narcotine hemiacetal; (-)-narcotine hemiacetal; (3S)-6,7-dimethoxy-3-[(5R)-4-methoxy-6-methyl-5,6,7,8-tetrahydro[1,3]dioxolo[4,5-g]isoquinolin-5-yl]-1,3-dihydro-2-benzofuran-1-ol; (3S)-6,7-dimethoxy-3-[(5R)-4-methoxy-6-methyl-5,6,7,8-tetrahydro[1,3]dioxolo[4,5-g]isoquinolin-5-yl]-1,3-dihydroisobenzofuran-1-ol; noscapine hemiacetal

MetaCyc CPD-14833; ChEBI 141667

Formed in:
- H2O + 3-O-aceylpapaveroxine => Acetate + H+ + narcotine hemiacetal (rxn46455, EC 3.1.1.x)
Consumed in:
- NAD + narcotine hemiacetal <=> NADH + 2 H+ + Noscapine (rxn41067, EC 1.1.1.ee)